MNXR200092: reaction in the MetaNetX namespace

Reaction: a reduced two electron carrier (MNXM36) + (4Z,7Z,10Z,13Z,16Z,19Z)-docosahexaenoate (MNXM7161) + O2 (MNXM735438) = 10-HDoHE (MNXM733674) + Acceptor (MNXM8975) + H2O (WATER)
Not balanced or not checked.

The same reaction in each source database:
- MetaCyc RXN-23510: (4Z,7Z,10Z,13Z,16Z,19Z)-docosahexaenoate + dioxygen + a reduced two electron carrier => 10-HDoHE + H2O + an oxidized electron carrier
